Pathway: lipid IV(A) biosynthesis
Organism: Bradyrhizobium diazoefficiens (strain JCM 10833 / BCRC 13528 / IAM 13628 / NBRC 14792 / USDA 110)

Class: Glycolipid biosynthesis

Sub-pathway: lipid IV(A) from (3R)-3-hydroxytetradecanoyl-[acyl-carrier-protein] and UDP-N-acetyl-alpha-D-glucosamine
Step 6 of 6: Tetraacyldisaccharide 4'-kinase, gene lpxK (bll7514), UniProt Q89DC5, EC 2.7.1.130
  a lipid A disaccharide + ATP = a lipid IVA + ADP + H(+) [RHEA:67840]
  Evidence for the pathway: by sequence model
